MNXR163101: Metabolism (Formation/Degradation) of TrptyrGln

Reaction: L-glutamine + L-tryptophan + L-tyrosine = Trp-Tyr-Gln + 2 H2O
Mass and charge balanced.

The same reaction in each source database:
- BiGG TRPTYRGLNr (Metabolism (Formation/Degradation) of TrptyrGln): L-Glutamine + L-Tryptophan + L-Tyrosine = 2 H2O H2O + Tryptophanyl-Tyrosyl-Glutamine
